Galectin-1 (gene LGALS1, UniProt P09382, HMDBP02427, locus 22q13.1); also called 14 kDa lectin, Beta-galactoside- binding lectin L-14-I, Galaptin, HBL, HPL, Lactose-binding lectin 1, Lectin galactoside-binding soluble 1, Putative MAPK-activating protein MP12, S-Lac lectin 1

Organism: Homo sapiens
Type: enzyme
Location: Cytoplasm
Specific function: May regulate cell apoptosis and cell differentiation. Binds beta-galactoside. Binds CD45, CD3 and CD4. Inhibits CD45 protein phosphatase activity and therefore the dephosphorylation of Lyn kinase
Domains: Gal-bind_lectin (PF00337)

Associated metabolites
D-Mannose (PMID 10592235)

Gene Ontology
Function: sugar binding; binding; carbohydrate binding

References
PMID 10591208, PMID 12665801, PMID 12761501, PMID 2719964, PMID 2910856, PMID 2719646, PMID 1988031, PMID 3065332, PMID 3611046, PMID 2383549, PMID 7501023, PMID 10369126, PMID 10764829, PMID 11146440